# FST
Type: protein
Organism: Homo sapiens
Identifier: P19883
Protein name: Follistatin

Targets:
FST down-regulates the activity of GDF11 by binding. PMID 24627466
FST down-regulates the activity of INHBA by binding. PMID 24627466, PMID 22037168
FST down-regulates the activity of MSTN by binding. PMID 24627466, PMID 11459935